A pathway in Bos taurus.

Steps of the pathway (the order is not curated; it follows the arrows of the diagram):
1. Lysophosphatidic Acid -> (S1PR2, S1PR3, S1PR1, LPAR1, S1PR4)
2. Cannabinoid -> (CNR2, CNR1)
3. Melatonin -> (MTNR1A, GPR50, MTNR1B)
4. Prostanoids -> (EP1 (PTGER1), PTGER2, PTGER4, TBXA2R, PTGIR, PTGDR, PTGER3, FP (PTGFR))
5. MTNR1A -> [Gi Pathway]
6. PTGDR -> [Gq/G11 Pathway]
7. CNR1 -> [Gi Pathway]
8. PTAFR -> [Gq/G11 Pathway]
9. GPR50 -> [Gi Pathway]
10. PTGER2 -> [Gq/G11 Pathway]
11. PTGER3 -> [Gi Pathway]
12. PTGER4 -> [Gq/G11 Pathway]
13. FP (PTGFR) -> [Gq/G11 Pathway]
14. TBXA2R -> [Gq/G11 Pathway]

Gene products (19): MTNR1A, CNR2, GPR50, PTGER1, PTGER2, S1PR2, PTGER4, S1PR3, S1PR1, CNR1, TBXA2R, PTAFR, LPAR1, PTGIR, PTGDR, PTGER3, S1PR4, MTNR1B, PTGFR

Small molecules: Lysophosphatidic Acid, Prostanoids, Cannabinoid, Melatonin

This is the pathway: Small ligand GPCRs
Organism: Bos taurus. WikiPathways WP971.
This pathway was inferred from Homo sapiens pathway WP247 with a 94.0% conversion rate.
Classified as: G protein mediated signaling pathway

G protein–coupled receptors (GPCRs) which are also known as seven-(pass)-transmembrane domain receptors, 7TM receptors, heptahelical receptors, serpentine receptor, and G protein–linked receptors (GPLR), constitute a large protein family of receptors that detect molecules outside the cell and activate internal signal transduction pathways and, ultimately, cellular responses. Coupling with G proteins, they are called seven-transmembrane receptors because they pass through the cell membrane seven times. Source: Wikipedia

These small ligand receptors are part of the Rhodopsin-like family of GPCRs. Source: Wikipedia

Linked pathways: Gi Pathway; Gq/G11 Pathway
Diagram labels: Platelet Activating